aldehyde:ferredoxin oxidoreductase
KEGG ortholog K03738
Symbol: aor
EC: 1.2.7.5

## Reactions catalysed
- D-Glyceraldehyde + H2O + Oxidized ferredoxin <=> D-Glycerate + H+ + Reduced ferredoxin (R08571)

## Pathways
- Pentose phosphate pathway (map00030)
- Metabolic pathways (map01100)
- Microbial metabolism in diverse environments (map01120)
- Carbon metabolism (map01200)

## Modules
- Non-phosphorylative Entner-Doudoroff pathway, gluconate/galactonate => glycerate (M00309)

## Functional classification
- Enzymes > 1. Oxidoreductases > 1.2  Acting on the aldehyde or oxo group of donors > 1.2.7  With an iron-sulfur protein as acceptor > 1.2.7.5  aldehyde ferredoxin oxidoreductase

## Cross-references
- COG: COG2414
- GO: 0016625

## References
- Mukund S and Adams MW. The novel tungsten-iron-sulfur protein of the hyperthermophilic archaebacterium, Pyrococcus furiosus, is an aldehyde ferredoxin oxidoreductase. Evidence for its participation in a unique glycolytic pathway. J Biol Chem 266:14208-16 (1991) PMID:1907273
